MNXR165428: alcohol dehydrogenase

Reaction: NADH + a ketone + H(+) = a secondary alcohol + NAD(+)
Mass and charge balanced.
EC numbers: 1.1.1.1 (alcohol dehydrogenase)

The same reaction in each source database:
- Rhea 10740: a secondary alcohol + NAD(+) = a ketone + NADH + H(+)
